CTP biosynthesis via salvage pathway in Xenopus laevis (African clawed frog)

Class: Pyrimidine metabolism

Sub-pathway: CTP from cytidine
Step 1 of 3: Uridine-cytidine kinase 1-A, gene uck1-a, UniProt Q6PA79, EC 2.7.1.48
  uridine + ATP = UMP + ADP + H(+) [RHEA:16825]
  cytidine + ATP = CMP + ADP + H(+) [RHEA:24674]
  Evidence for the pathway: by similarity
Step 1 of 3: Uridine-cytidine kinase 1-B, gene uck1-b, UniProt Q6GPD9, EC 2.7.1.48
  uridine + ATP = UMP + ADP + H(+) [RHEA:16825]
  cytidine + ATP = CMP + ADP + H(+) [RHEA:24674]
  Evidence for the pathway: by similarity
